Organ-specific metabolic pathways distinguish prediabetes, type 2 diabetes, and normal tissues
Organ-specific metabolic pathways distinguish prediabetes, type 2 diabetes, and normal tissues. Klev Diamanti, et al. Cell Rep Med. 2022 Oct 18;3(10):100763. PMC9589007, F5

Detail on the increase of the biological pathway of cholesterol biosynthesis in liver(A) Pathway visualization based on Reactome and complemented with details from KEGG and the literature. Tiles illustrate log-fold change values of T2D compared with CTRL in liver. Proteins leading the increase of the pathway are marked as driving and are shown in black font and colored tiles. Proteins participating in the pathway and identified from MS proteomics, but not marked as leading edges, are in white tiles, whereas those in gray were not identified in this analysis.(B) Detailed comparison of the abundance of driving proteins between T2D and CTRL in liver.

Possible Homo sapiens genes, matched automatically to the figure's text: NSDHL, ACAT2, HMGCS1, MSMO1, DHCR24, HMGCR, LBR, TM7SF2, MVK, CYP51A1, CTRL, CTRC, PMVK, LSS, EBP, DHCR7, MVD, SQLE, FDPS, GGPS1, FDFT1
Possible Mus musculus genes, matched automatically to the figure's text: Nsdhl, Acat2, Hmgcs1, Msmo1, Dhcr24, Hmgcr, Lbr, Tm7sf2, Mvk, Ctrl, Ctrc, Pmvk, Lss, Ebp, Dhcr7, Mvd, Sqle, Fdps, Ggps1, Fdft1
